MNXR195947: S-adenosyl-L-methionine:nogalonic-acid O-methyltransferase

Reaction: S-adenosyl-L-homocysteine (MNXM1102167) + methyl nogalonate (MNXM1370098) = S-adenosyl-L-methionine (MNXM1363767) + nogalonate (MNXM1372527)
Mass and charge balanced.
Compounds:
- S-adenosyl-L-homocysteine (MNXM1102167; chebi:57856), C14H20N6O5S, charge 0, SMILES NC1=NC=NC2=C1N=CN2[C@@H]1O[C@H](CSCC[C@H]([NH3+])C(=O)[O-])[C@@H](O)[C@H]1O
- methyl nogalonate (MNXM1370098; chebi:84345), C21H15O8, charge -1, SMILES COC(=O)CC1=CC2=C(C(=O)C3=C([O-])C=CC=C3C2=O)C(O)=C1C(=O)CC(C)=O
- S-adenosyl-L-methionine (MNXM1363767; chebi:59789), C15H23N6O5S, charge 1, SMILES C[S+](CC[C@H]([NH3+])C(=O)[O-])C[C@H]1O[C@@H](N2C=NC3=C2N=CN=C3N)[C@H](O)[C@@H]1O
- nogalonate (MNXM1372527; chebi:84897), C20H12O8, charge -2, SMILES CC(=O)CC(=O)C1=C(CC(=O)[O-])C=C2C(=O)C3=CC=CC([O-])=C3C(=O)C2=C1O
EC numbers: 2.1.1.-

The same reaction in each source database:
- KEGG R06675 (S-adenosyl-L-methionine:nogalonic-acid O-methyltransferase): Nogalonate + S-Adenosyl-L-methionine <=> Methyl nogalonate + S-Adenosyl-L-homocysteine
